MNXR197134: RXN-8711.c

Reaction: (E)-4-coumaroyl-CoA + serotonin = H(+) + N6-cis-p-Coumaroylserotonin + CoA
Mass and charge balanced.
Compounds:
- (E)-4-coumaroyl-CoA (MNXM1363816; chebi:85008), C30H38N7O18P3S, charge -4, SMILES CC(C)(COP(=O)([O-])OP(=O)([O-])OC[C@H]1O[C@@H](N2C=NC3=C2N=CN=C3N)[C@H](O)[C@@H]1OP(=O)([O-])[O-])[C@@H](O)C(=O)NCCC(=O)NCCSC(=O)/C=C/C1=CC=C(O)C=C1
- serotonin (MNXM357; chebi:350546), C10H13N2O, charge 1, SMILES [NH3+]CCC1=CNC2=C1C=C(O)C=C2
- H(+) (MNXM1; mnx:PROTON), H, charge 1, SMILES [H+]
- N6-cis-p-Coumaroylserotonin (MNXM20166; chebi:175113), C19H18N2O3, charge 0, SMILES O=C(/C=C/C1=CC=C(O)C=C1)NCCC1=CNC2=C1C=C(O)C=C2
- CoA (MNXM727276; chebi:57287), C21H32N7O16P3S, charge -4, SMILES CC(C)(COP(=O)([O-])OP(=O)([O-])OC[C@H]1O[C@@H](N2C=NC3=C2N=CN=C3N)[C@H](O)[C@@H]1OP(=O)([O-])[O-])[C@@H](O)C(=O)NCCC(=O)NCCS
EC numbers: 2.3.1.M35

The same reaction in each source database:
- MetaCyc RXN-8711: (E)-4-coumaroyl-CoA + serotonin => H+ + (4-coumaroyl)serotonin + coenzyme A
- ModelSEED rxn25096 (RXN-8711.c): 4-Coumaroyl-CoA + Serotonin = CoA + H+ + p-coumaric acid serotonin amide
